MICOS13: pathway-derived functional interactions
Reactome functional interaction network. Organism: Homo sapiens.

- MICOS13 is functionally linked, without direction, to [same complex, shared input] APOO, APOOL, CHCHD3, CHCHD6, DNAJC11, HSPA9, IMMT, MICOS10, MTX1, MTX2, SAMM50, TMEM11.